Caption: The width of the arrows is determined by the Bayesian score reflecting the level of over representation of that enzyme in sporozoites, e.g. 16 for ACS2 and 8 for FabB/F (). For PDH that consists of three proteins, the width of the arrow was determined by the average of those three. Most of FASII proteins are enriched in sporozoites, except PKII, FABZ and LipA. The scheme is a simplification of the pathway as depicted by Shears et al.[], to which ACS2 was added as it is highly enriched in sporozoites and relevant for fatty acid synthesis.
Paper: Novel insights from the Plasmodium falciparum sporozoite-specific proteome by probabilistic integration of 26 studies. Lisette Meerstein-Kessel, et al. PLoS Comput Biol. 2021 Apr;17(4):e1008067. PMC8115857, F3
Pathway figure: Apicoplast fatty acid synthesis proteins are enriched among sporozoites
